EC 2.1.1.227: 16S rRNA (cytidine(1409)-2'-O)-methyltransferase

Reaction catalysed:
- cytidine(1409) in 16S rRNA + S-adenosyl-L-methionine = 2'-O-methylcytidine(1409) in 16S rRNA + S-adenosyl-L-homocysteine + H(+)
Comments:
- The bifunctional enzyme from Mycobacterium tuberculosis 2'-O-methylates cytidine(1409) in helix 44 of 16S rRNA and cytidine(1920) in helix 69 of 23S rRNA (cf. EC 2.1.1.226).
Class: Transferases (EC 2.-.-.-) > Transferring one-carbon groups (EC 2.1.-.-) > Methyltransferases (EC 2.1.1.-)
Rhea reactions: cytidine(1409) in 16S rRNA + S-adenosyl-L-methionine = 2'-O-methylcytidine(1409) in 16S rRNA + S-adenosyl-L-homocysteine + H(+) (RHEA:43204)

Swiss-Prot proteins (2 in 2 organisms):
- Mycobacterium tuberculosis (strain ATCC 25618 / H37Rv): tlyA (P9WJ63)
- Mycobacterium tuberculosis (strain CDC 1551 / Oshkosh): tlyA (P9WJ62)
